Organism: Homo sapiens
Source: CancerGeneCensus, mutation type

Members (15):
ATR, BAX, BCL9L, CALR, EED, FES, FOXA1, GATA1, HNF1A, NFKBIE, PABPC1, PHOX2B, RAC1, SALL4, SETDB1

Category: F;Mis